Organism: Escherichia coli K-12 MG1655
EC: 2.1.3.5
General function: bacterial-type flagellum-dependent cell motility
Specific function: Not known; multicopy suppressor of dominant negative ftsH mutations.

Gene Ontology
Function: bacterial-type flagellum-dependent cell motility; catalytic activity; cofactor binding; integral component of membrane; plasma membrane

Protein: Protein FdrA (fdrA, b0518, UniProt Q47208)